Text mining of the figure suggests these Homo sapiens genes: BCR, GC, PAX5

Caption: IL-21 promotes the formation and maintenance of germinal centers and plays a decisive role in the differentiation of GC-derived B cells into plasma cells. The CD40L-CD40 signaling pathway has been shown to work synergistically with IL-21 to promote Blimp-1 activation and plasma cell differentiation. CD40 signaling enhances STAT3-driven Blimp-1 upregulation by reducing Bcl-6 expression. Other co-stimulatory signals, such as ICOS-ICOSL and CD28-CD80/86, also promote plasma cell differentiation. Subsequently, DSA can injure endothelial cells by activating the complement system or through ADCC (antibody-dependent cellular cytotoxicity). In liver transplant patients experiencing AMR, hypertrophy of portal vein endothelial cells, obstructive portal vein disease, and microvasculitis are commonly observed. The drawing was inspired in part by Aldo J. Montano-Loza et al. (183). The figure was created with www.biorender.com
Paper: The effects of interleukin-21 in the biology of transplant rejection. Xiandong Zeng, et al. Front Immunol. 2025;16(NA). PMC12078210, F4
Pathway figure: IL-21 promotes the formation and maintenance of germinal centers and plays a decisive role in the differentiation of GC-derived B cells into plasma cells
